Reaction: L-alanine (MNXM1105732) [side 1] + L-asparagine (MNXM1107821) [side 2] + Na(+) (MNXM27) [side 1] = L-alanine (MNXM1105732) [side 2] + L-asparagine (MNXM1107821) [side 1] + Na(+) (MNXM27) [side 2]
Mass and charge balanced. Transport between compartments.
Compounds:
- L-alanine (MNXM1105732; chebi:57972), C3H7NO2, charge 0, SMILES C[C@H]([NH3+])C(=O)[O-]
- L-asparagine (MNXM1107821; chebi:58048), C4H8N2O3, charge 0, SMILES NC(=O)C[C@H]([NH3+])C(=O)[O-]
- Na(+) (MNXM27; chebi:29101), Na, charge 1, SMILES [Na+]

The same reaction in each source database:
- BiGG: L-Alanine [cytosol] + Sodium [cytosol] + L-Asparagine [extracellular] = L-Asparagine [cytosol] + L-Alanine [extracellular] + Sodium [extracellular]
- VMH: Sodium [extracellular] + L-alanine [extracellular] + L-asparagine [cytosol] => Sodium [cytosol] + L-alanine [cytosol] + L-asparagine [extracellular]

Names: L-alanine/L-asparagine Na-dependent exchange (Ala-L in)

Source identifiers: BiGG ALAASNNaEx, VMH ALAASNNaEx
MetaNetX MNXR95680
